Pathway figure: Hereditary leiomyomatosis and renal cell carcinoma.
Paper: Hereditary leiomyomatosis and renal cell carcinoma. Laura S Schmidt, et al. Int J Nephrol Renovasc Dis. 2014;7:253-260. PMC4074185, Figure 3
Text mining of the figure suggests these Homo sapiens genes: LDHA, PDK1, KEAP1, CUL3

Caption: Potential biochemical pathways deregulated as a consequence of FH inactivation.Notes: FH-deficient kidney cancer has impaired oxidative phosphorylation, and undergoes a metabolic shift to aerobic glycolysis to generate adenosine triphosphate for cellular energy demands. Fumarate, which accumulates in FH-deficient cells, can competitively inhibit prolyl hydroxylase (PHD), resulting in HIF-1α stabilization and increased expression of the HIF-1α target genes VEGF and GLUT1. Elevated fumarate also succinates KEAP1, altering its conformation and inhibiting its ability to degrade nuclear factor erythroid 2-related factor 2 (Nrf2). Nrf2 transcriptional activity is upregulated, leading to activation of the antioxidant-response pathway and protection against oxidative stress. Adapted from Linehan and Rouault.Abbreviations: LDHA, lactate dehydrogenase A; CoA, coenzyme A; αKG, α-ketoglutarate; FH, fumarate hydratase; GLUT1, glucose transporter 1; KEAP1, kelch-like ECH-associated protein 1; CUL3, cullin 3; HIF-1α, hypoxia-inducible factor 1 alpha; VEGF, vascular endothelial growth factor; PDH, pyruvate dehydrogenase; PDK1, pyruvate dehydrogenase kinase 1.
